lawsone
Homo sapiens, Comparative Toxicogenomics Database, MeSH C005090

Lawsone results in decreased activity of protein:
- DHODH (PMID 10658902)

Lawsone results in decreased expression of mRNA:
- NFE2L2 (PMID 31967339)

Interactions in context:
- lawsone inhibits the reaction [Tetrachlorodibenzodioxin results in increased activity of AHR protein] (PMID 19269596)
